xylitol degradation II (MetaCyc pathway; reactions matched in BKMS-react)

1. [HPr protein]-Npi-phospho-L-histidine + xylitol = xylitol 5-phosphate + [HPr]-L-histidine
   enzyme:  (EC 2.7.1)
   note: natural substrates, protein
   ids: MetaCyc RXN-23376
2. xylitol 5-phosphate + NAD+ = D-xylulose 5-phosphate + NADH + H+
   enzyme: no enzyme assigned; D-arabitol-phosphate dehydrogenase (EC 1.1.1.301)
   note: natural substrates
   ids: MetaCyc RXN-23378; SABIO-RK 13420
Gene names in square brackets are Swiss-Prot proteins with that EC number.